Fatty acid activation in Mus musculus
Subsystem of iMM1415, a genome-scale metabolic model of Mus musculus. It holds 37 reactions and 9 genes.

1. Fatty acid  CoA ligase  tetradecanoate (FACOAL140)
   ATP C10H12N5O13P3 + Coenzyme A + Tetradecanoate (n-C14:0) -> AMP C10H12N5O7P + Diphosphate + Tetradecanoyl-CoA (n-C14:0CoA)  (cytosol)
   Genes: Acsl3
   MetaNetX MNXR99145

2. Fatty-acid--CoA ligase (FACOAL150)
   ATP C10H12N5O13P3 + Coenzyme A + Pentadecanoate C150 C15H29O2 <-> AMP C10H12N5O7P + Diphosphate + Pentadecanoyl Coenzyme A  (cytosol)
   Genes: Vmn2r37 or Acsl4 or Acsl1 or Acsl3 or Acsl3 or Vmn2r37
   MetaNetX MNXR99150

3. Fatty acid  CoA ligase  hexadecanoate (FACOAL160), EC 6.2.1.3
   ATP C10H12N5O13P3 + Coenzyme A + Hexadecanoate (n-C16:0) -> AMP C10H12N5O7P + Palmitoyl-CoA (n-C16:0CoA) + Diphosphate  (cytosol)
   Genes: Acsl3 or Vmn2r37 or Acsl5 or Vmn2r37 or Acsl1 or Acsl3
   Rhea 30753, 30751; KEGG R01280; MetaNetX MNXR99153

4. Fatty acid  CoA ligase  hexadecenoate (FACOAL161)
   ATP C10H12N5O13P3 + Coenzyme A + Hexadecenoate (n-C16:1) <-> AMP C10H12N5O7P + Hexadecenoyl-CoA (n-C16:1CoA) + Diphosphate  (cytosol)
   Genes: Acsl1
   MetaNetX MNXR99156

5. Fatty-acid--CoA ligase (FACOAL170)
   ATP C10H12N5O13P3 + Coenzyme A + Heptadecanoate C170 C17H33O2 <-> AMP C10H12N5O7P + Heptadecanoyl coa + Diphosphate  (cytosol)
   Genes: Vmn2r37 or Acsl4 or Acsl1 or Acsl3 or Acsl3 or Vmn2r37
   MetaNetX MNXR99159

6. Fatty acid  CoA ligase  octadecanoate (FACOAL180), EC 6.2.1.3
   ATP C10H12N5O13P3 + Coenzyme A + Octadecanoate (n-C18:0) -> AMP C10H12N5O7P + Diphosphate + Stearoyl-CoA (n-C18:0CoA)  (cytosol)
   Genes: Vmn2r37 or Acsl3 or Acsl5 or Acsl3 or Acsl1 or Vmn2r37
   Rhea 33618, 33616; MetaNetX MNXR99164

7. Fatty-acid--CoA ligase (FACOAL1812)
   ATP C10H12N5O13P3 + Coenzyme A + Vaccenic acid <-> AMP C10H12N5O7P + Diphosphate + Vaccenyl coenzyme A  (cytosol)
   Genes: Acsl1
   MetaNetX MNXR99170

8. Fatty-acid--CoA ligase (FACOAL1813)
   ATP C10H12N5O13P3 + Coenzyme A + Elaidic acid <-> AMP C10H12N5O7P + Trans-Octadec-2-enoyl-CoA + Diphosphate  (cytosol)
   Genes: Acsl1
   MetaNetX MNXR99171

9. Fatty acid  CoA ligase  octadecenoate (FACOAL181)
   ATP C10H12N5O13P3 + Coenzyme A + Octadecenoate (n-C18:1) -> AMP C10H12N5O7P + Octadecenoyl-CoA (n-C18:1CoA) + Diphosphate  (cytosol)
   Genes: Acsl1 or Acsl3 or Acsl3
   MetaNetX MNXR99168

10. Linoleic acid:CoA ligase (AMP-forming) (FACOAL1821), EC 6.2.1.3
   ATP C10H12N5O13P3 + Coenzyme A + Linoleic acid (all cis C18:2) n-6 <-> AMP C10H12N5O7P + Linoleic coenzyme A + Diphosphate  (cytosol)
   Genes: Acsl1
   Rhea 33652, 33653; MetaNetX MNXR99175

11. Fatty-acid--CoA ligase (FACOAL1822)
   ATP C10H12N5O13P3 + Coenzyme A + Linoelaidic acid (all trans C18:2) <-> AMP C10H12N5O7P + Linoelaidyl coenzyme A + Diphosphate  (cytosol)
   Genes: Acsl1
   MetaNetX MNXR99176

12. Gamma-Linolenic acid:CoA ligase (AMP-forming) (FACOAL1831)
   ATP C10H12N5O13P3 + Coenzyme A + Gamma-linolenic acid <-> AMP C10H12N5O7P + Gamma-linolenoyl-CoA + Diphosphate  (cytosol)
   Genes: Acsl1
   MetaNetX MNXR99177

13. Alpha-Linolenic acid:CoA ligase (AMP-forming) (FACOAL1832), EC 6.2.1.3
   ATP C10H12N5O13P3 + Coenzyme A + Alpha-Linolenic acid, C18:3, n-3 <-> AMP C10H12N5O7P + Alpha-Linolenoyl-CoA + Diphosphate  (cytosol)
   Genes: Acsl1
   Rhea 44938, 44937; MetaNetX MNXR99178

14. Fatty-acid--CoA ligase (FACOAL184)
   ATP C10H12N5O13P3 + Coenzyme A + Stearidonic acid C18:4, n-3 <-> AMP C10H12N5O7P + Diphosphate + Stearidonyl coenzyme A  (cytosol)
   Genes: Acsl1
   MetaNetX MNXR99179

15. Fatty-acid--CoA ligase (FACOAL191)
   ATP C10H12N5O13P3 + Coenzyme A + Pristanic acid -> AMP C10H12N5O7P + Diphosphate + Pristanoyl-CoA; 2,6,10,14-tetramethylpentadecanoyl-CoA  (cytosol)
   Genes: Slc27a2
   MetaNetX MNXR99180

16. Fatty-acid--CoA ligase (FACOAL200)
   Arachidic acid + ATP C10H12N5O13P3 + Coenzyme A <-> AMP C10H12N5O7P + Arachidyl coenzyme A + Diphosphate  (cytosol)
   Genes: Acsl1
   MetaNetX MNXR99181

17. Fatty-acid--CoA ligase (FACOAL203)
   ATP C10H12N5O13P3 + Coenzyme A + Dihomo-gamma-linolenic acid (n-6) <-> AMP C10H12N5O7P + Dihomo-gamma-linolenyl coenzyme A + Diphosphate  (cytosol)
   Genes: Acsl1
   MetaNetX MNXR99182

18. Fatty-acid--CoA ligase (FACOAL204_copy1), EC 6.2.1.15
   Arachidonic acid + ATP C10H12N5O13P3 + Coenzyme A <-> AMP C10H12N5O7P + C20:4-CoA + Diphosphate  (cytosol)
   Genes: Acsl1
   MetaNetX MNXR99183

19. Fatty-acid--CoA ligase (FACOAL2042)
   ATP C10H12N5O13P3 + Coenzyme A + Eicosatetranoic acid <-> AMP C10H12N5O7P + Eicosatetranoyl coenzyme A + Diphosphate  (cytosol)
   Genes: Acsl1
   MetaNetX MNXR99184

20. Fatty-acid--CoA ligase (FACOAL204_copy2), EC 6.2.1.15
   Arachidonic acid + ATP C10H12N5O13P3 + Coenzyme A -> AMP C10H12N5O7P + C20:4-CoA + Diphosphate  (cytosol)
   Genes: Vmn2r37 or Acsl3 or Acsl3 or Acsl1 or Vmn2r37 or Acsl4 or Acsl4
   MetaNetX MNXR99183

21. Fatty-acid--CoA ligase (FACOAL205)
   ATP C10H12N5O13P3 + Coenzyme A + Timnodonic acid C20:5, n-3 <-> AMP C10H12N5O7P + Diphosphate + Timnodonyl coenzyme A  (cytosol)
   Genes: Acsl1
   MetaNetX MNXR99185

22. Fatty-acid--CoA ligase (FACOAL206), EC 6.2.1.24
   ATP C10H12N5O13P3 + Coenzyme A + Phytanic acid <-> AMP C10H12N5O7P + Phytanoyl-CoA(4-) + Diphosphate  (cytosol)
   Genes: Slc27a2
   MetaNetX MNXR99186

23. Fatty-acid--CoA ligase (FACOAL224)
   Adrenic acid + ATP C10H12N5O13P3 + Coenzyme A <-> Adrenyl coenzyme A + AMP C10H12N5O7P + Diphosphate  (cytosol)
   Genes: Acsl1
   MetaNetX MNXR99187

24. Fatty-acid--CoA ligase (FACOAL2251)
   ATP C10H12N5O13P3 + Coenzyme A + Docosa-4,7,10,13,16-pentaenoic acid (n-6) <-> AMP C10H12N5O7P + Docosa-4,7,10,13,16-pentaenoyl coenzyme A + Diphosphate  (cytosol)
   Genes: Acsl1
   MetaNetX MNXR99188

25. Fatty-acid--CoA ligase (FACOAL2252)
   ATP C10H12N5O13P3 + Clupanodonic acid + Coenzyme A <-> AMP C10H12N5O7P + Clupanodonyl CoA + Diphosphate  (cytosol)
   Genes: Acsl1
   MetaNetX MNXR99189

26. Fatty-acid--CoA ligase (FACOAL226_copy1)
   ATP C10H12N5O13P3 + Coenzyme A + Cervonic acid, C22:6 n-3 <-> AMP C10H12N5O7P + Cervonyl coenzyme A + Diphosphate  (cytosol)
   Genes: Acsl1
   MetaNetX MNXR99190

27. Fatty-acid--CoA ligase (FACOAL226_copy2)
   ATP C10H12N5O13P3 + Coenzyme A + Cervonic acid, C22:6 n-3 -> AMP C10H12N5O7P + Cervonyl coenzyme A + Diphosphate  (cytosol)
   MetaNetX MNXR99190

28. Fatty-acid--CoA ligase (FACOAL240)
   ATP C10H12N5O13P3 + Coenzyme A + Lignoceric acid <-> AMP C10H12N5O7P + Lignocericyl coenzyme A + Diphosphate  (cytosol)
   Genes: Acsl1
   MetaNetX MNXR99191

29. Fatty-acid--CoA ligase (FACOAL241)
   ATP C10H12N5O13P3 + Coenzyme A + Nervonic acid <-> AMP C10H12N5O7P + Nervonyl coenzyme A + Diphosphate  (cytosol)
   Genes: Acsl1
   MetaNetX MNXR99193

30. Fatty-acid--CoA ligase (FACOAL244_1)
   ATP C10H12N5O13P3 + Coenzyme A + Tetracosatetraenoic acid n-6 <-> AMP C10H12N5O7P + Diphosphate + Tetracosatetraenoyl coenzyme A  (cytosol)
   Genes: Acsl1
   MetaNetX MNXR99194

31. Fatty-acid--CoA ligase (FACOAL245_1)
   ATP C10H12N5O13P3 + Coenzyme A + Tetracosapentaenoic acid, n-6 <-> AMP C10H12N5O7P + Diphosphate + Tetracosapentaenoyl coenzyme A, n-6  (cytosol)
   Genes: Acsl1
   MetaNetX MNXR99195

32. Fatty-acid--CoA ligase (FACOAL245_2)
   ATP C10H12N5O13P3 + Coenzyme A + Tetracosapentaenoic acid, n-3 <-> AMP C10H12N5O7P + Diphosphate + Tetracosapentaenoyl coenzyme A, n-3  (cytosol)
   Genes: Acsl1
   MetaNetX MNXR99196

33. Fatty-acid--CoA ligase (FACOAL246_1)
   ATP C10H12N5O13P3 + Coenzyme A + Tetracosahexaenoic acid, n-3 <-> AMP C10H12N5O7P + Diphosphate + Tetracosahexaenoyl coenzyme A  (cytosol)
   Genes: Acsl1
   MetaNetX MNXR99197

34. Fatty-acid--CoA ligase (n-C26:0) (FACOAL260)
   ATP C10H12N5O13P3 + Coenzyme A + Hexacosanoate n C260 C26H51O2 <-> AMP C10H12N5O7P + Hexacosanoyl CoA n C260CoA C47H82N7O17P3S + Diphosphate  (cytosol)
   Genes: Acsl1
   MetaNetX MNXR99198

35. Fatty-acid--CoA ligase (butanoate), mitochondrial (FACOAL40im), EC 6.2.1.2
   ATP C10H12N5O13P3 + Butyrate (n-C4:0) + Coenzyme A -> AMP C10H12N5O7P + Butanoyl-CoA + Diphosphate  (mitochondria)
   Genes: Acsm1
   MetaNetX MNXR99200

36. Fatty-acid--CoA ligase (octanoate) (FACOAL80), EC 6.2.1.3
   ATP C10H12N5O13P3 + Coenzyme A + Octanoate (n-C8:0) -> AMP C10H12N5O7P + Octanoyl-CoA (n-C8:0CoA) + Diphosphate  (cytosol)
   Genes: Acsl3 or Acsl3
   Rhea 33633, 33634; MetaNetX MNXR99205

37. Beta oxidation  fatty acid (FAOXC161802m)
   4 Coenzyme A + 3 Flavin adenine dinucleotide oxidized + 4 H2O + Trans-Hexadec-2-enoyl-CoA + 4 Nicotinamide adenine dinucleotide -> 4 Acetyl-CoA + 3 Flavin adenine dinucleotide reduced + 4 H+ + 4 Nicotinamide adenine dinucleotide - reduced + Octanoyl-CoA (n-C8:0CoA)  (mitochondria)
   Genes: Acadm or Acads
   MetaNetX MNXR99301